OR8B2 (olfactory receptor, family 8, subfamily B, member 2)
Signalling relations curated in SPIKE. Organism: Homo sapiens.

Member of: Olfactory receptors-F8 (family)